Regulator: SGK1 (serum/glucocorticoid regulated kinase 1)
Species: Homo sapiens
Database: CollecTRI2
Regulator class: candidate transcription cofactor
Content: signed links from curated resources and from text mining of abstracts (ExTRI2); counts in brackets are statements of an increase or a decrease

Activated targets (145):
- ACTA1 (actin alpha 1, skeletal muscle): ExTRI2 (2 up, 0 down); PMID 26344141
- ALPL (alkaline phosphatase, biomineralization associated): ExTRI2; PMID 35339998
- APP (amyloid beta precursor protein): ExTRI2; PMID 31981651
- AR (androgen receptor): ExTRI2; PMID 26267320
- ARG1 (arginase 1): ExTRI2 (2 up, 0 down); PMID 34162726, 37226177
- ASIC1 (acid sensing ion channel subunit 1): ExTRI2 (2 up, 0 down); PMID 20530112, 18334630, 23012321
- ATP4B (ATPase H+/K+ transporting subunit beta): ExTRI2; PMID 19710534
- BCL2 (BCL2 apoptosis regulator): ExTRI2; PMID 28529452, 34132431
- BECN1 (beclin 1): ExTRI2 (2 up, 1 down); PMID 31485662, 36453461, 29497029
- BLM (BLM RecQ like helicase): ExTRI2; PMID 18801914
- BSND (barttin CLCNK type accessory subunit beta): ExTRI2 (4 up, 0 down); PMID 19764891, 23012321, 18614997
- CA2 (carbonic anhydrase 2): ExTRI2; PMID 32556706
- CASP1 (caspase 1): ExTRI2; PMID 33835494
- CASP3 (caspase 3): ExTRI2; PMID 23826409
- CAT (catalase): ExTRI2; PMID 37343898
- CCN2 (cellular communication network factor 2): ExTRI2 (24 up, 0 down); PMID 19521108, 19468237, 16604333, 18319604, 18846327, 34826606, 23860121, 35222400 and 3 more
- CCNB1 (cyclin B1): ExTRI2; PMID 31933845
- CCND1 (cyclin D1): ExTRI2; PMID 33676941
- CCNE1 (cyclin E1): ExTRI2; PMID 33676941
- CD63 (CD63 molecule): ExTRI2; PMID 25944668
- CDC42 (cell division cycle 42): ExTRI2; PMID 28389565
- CDH2 (cadherin 2): ExTRI2; PMID 26043694
- CDK1 (cyclin dependent kinase 1): ExTRI2 (4 up, 0 down); PMID 31933845, 31537709, 35240557
- CDKN1B (cyclin dependent kinase inhibitor 1B): ExTRI2; PMID 26344141, 20884880
- CFTR (CF transmembrane conductance regulator): ExTRI2 (28 up, 1 down); PMID 20530112, 17595519, 23933686, 35887942, 11509829, 24811177, 24417516, 23012321 and 5 more
- CHIA (chitinase acidic): ExTRI2; PMID 34162726
- CHUK (component of inhibitor of nuclear factor kappa B kinase complex): ExTRI2; PMID 19088076
- CLCN2 (chloride voltage-gated channel 2): ExTRI2 (3 up, 0 down); PMID 19232516, 20530112, 23012321
- CLCNKA (chloride voltage-gated channel Ka): ExTRI2 (3 up, 0 down); PMID 18614997
- CLCNKB (chloride voltage-gated channel Kb): ExTRI2; PMID 21170869
- CLEC10A (C-type lectin domain containing 10A): ExTRI2; PMID 34162726
- CNBP (CCHC-type zinc finger nucleic acid binding protein): ExTRI2; PMID 35216681
- CREB1 (cAMP responsive element binding protein 1): ExTRI2 (3 up, 1 down); PMID 25003317, 33171176, 28787716, 36511337, 33676941
- CTNNB1 (catenin beta 1): ExTRI2 (5 up, 0 down); PMID 23506284, 33195190, 20530112, 23933686, 20541034, 20110688, 26043694, 25152363
- CXCL3 (C-X-C motif chemokine ligand 3): ExTRI2; PMID 27861175
- DSG1 (desmoglein 1): ExTRI2 (2 up, 0 down); PMID 26043694
- EFNB2 (ephrin B2): ExTRI2; PMID 20568246
- EGFR (epidermal growth factor receptor): ExTRI2; PMID 24586903
- EGR1 (early growth response 1): ExTRI2 (3 up, 0 down); PMID 18088355
- FN1 (fibronectin 1): ExTRI2 (9 up, 0 down); PMID 15721303, 17382577, 24942605, 16301823, 16185523
- G6PC1 (glucose-6-phosphatase catalytic subunit 1): ExTRI2; PMID 6551854
- GJA1 (gap junction protein alpha 1): ExTRI2; PMID 30341186
- GJA3 (gap junction protein alpha 3): ExTRI2; PMID 30341186
- GPX4 (glutathione peroxidase 4): ExTRI2; PMID 37188685
- GRIK2 (glutamate ionotropic receptor kainate type subunit 2): ExTRI2 (8 up, 0 down); PMID 20530112, 23933686, 26500492, 24417516, 23012321, 23506284, 15774535
- GRIN2A (glutamate ionotropic receptor NMDA type subunit 2A): ExTRI2 (3 up, 0 down); PMID 19088076
- GRIN2B (glutamate ionotropic receptor NMDA type subunit 2B): ExTRI2 (4 up, 1 down); PMID 19088076, 31220544
- HIF1A (hypoxia inducible factor 1 subunit alpha): ExTRI2 (2 up, 0 down); PMID 29497029
- ICAM1 (intercellular adhesion molecule 1): ExTRI2 (6 up, 0 down); PMID 22042038, 25270604, 18184857
- IFNG (interferon gamma): ExTRI2 (3 up, 1 down); PMID 26524592, 36266728, 29345057, 24705297
- IGFBP3 (insulin like growth factor binding protein 3): ExTRI2; PMID 16690749
- IL17A (interleukin 17A): ExTRI2 (4 up, 1 down); PMID 32484796, 27020669, 24429675, 28679951, 31013255
- IL23R (interleukin 23 receptor): ExTRI2; PMID 23467085, 29740348
- IL27 (interleukin 27): ExTRI2; PMID 24429675
- IL9 (interleukin 9): ExTRI2; PMID 32725426
- IRF4 (interferon regulatory factor 4): ExTRI2 (2 up, 0 down); PMID 37226177, 28529452
- ITPR3 (inositol 1,4,5-trisphosphate receptor type 3): ExTRI2 (2 up, 0 down); PMID 16484615
- JAK2 (Janus kinase 2): ExTRI2; PMID 36519740
- KALRN (kalirin RhoGEF kinase): ExTRI2; PMID 23516288
- KCNA3 (potassium voltage-gated channel subfamily A member 3): ExTRI2 (4 up, 0 down); PMID 11907829, 15586017, 22038256, 23012321, 12649601
- KCNA5 (potassium voltage-gated channel subfamily A member 5): ExTRI2; PMID 22038256, 23012321
- KCND3 (potassium voltage-gated channel subfamily D member 3): ExTRI2; PMID 23012321
- KCNE1 (potassium voltage-gated channel subfamily E regulatory subunit 1): ExTRI2 (11 up, 0 down); PMID 19764891, 20021289, 21170869, 15107590, 22038256, 23933686, 15586017, 23012321 and 5 more
- KCNJ1 (potassium inwardly rectifying channel subfamily J member 1): ExTRI2 (17 up, 6 down); PMID 15586017, 20530112, 19764891, 21170869, 14623317, 20927043, 23933686, 20601877 and 15 more
- KCNQ1 (potassium voltage-gated channel subfamily Q member 1): ExTRI2 (17 up, 2 down); PMID 19255508, 19764891, 20021289, 21170869, 23933686, 15107590, 15586017, 19710534 and 11 more
- KCNQ4 (potassium voltage-gated channel subfamily Q member 4): ExTRI2; PMID 22038256, 23012321
- KDM4A (lysine demethylase 4A): ExTRI2; PMID 36805248
- LAT (linker for activation of T cells): ExTRI2; PMID 20530112
- MAPT (microtubule associated protein tau): ExTRI2; PMID 33298440
- MCL1 (MCL1 apoptosis regulator, BCL2 family member): ExTRI2; PMID 19609277
- MMP13 (matrix metallopeptidase 13): ExTRI2; PMID 31330080
- MMP2 (matrix metallopeptidase 2): ExTRI2; PMID 31203134, 35799024, 25614279
- MMP9 (matrix metallopeptidase 9): ExTRI2 (3 up, 0 down); PMID 25614279, 35799024
- MSX2 (msh homeobox 2): ExTRI2; PMID 35339998
- MTOR (mechanistic target of rapamycin kinase): ExTRI2 (5 up, 0 down); PMID 24131995, 4004602, 36519740
- MUC1 (mucin 1, cell surface associated): ExTRI2; PMID 35287185
- NDRG1 (N-myc downstream regulated 1): ExTRI2 (7 up, 0 down); PMID 26462020, 26500492, 15461589, 23999030, 23363009, 23991167, 30337371, 34962430 and 12 more
- NFE2L2 (NFE2 like bZIP transcription factor 2): ExTRI2; PMID 31136958
- NLRP3 (NLR family pyrin domain containing 3): ExTRI2; PMID 33835494
- NOS3 (nitric oxide synthase 3): ExTRI2; PMID 15007040
- NPPA (natriuretic peptide A): ExTRI2 (3 up, 0 down); PMID 15795328, 23860121, 22212557
- NPPB (natriuretic peptide B): ExTRI2 (2 up, 0 down); PMID 23860121, 22212557
- NPR1 (natriuretic peptide receptor 1): ExTRI2 (5 up, 0 down); PMID 15007040, 19436108, 27517916
- NR3C1 (nuclear receptor subfamily 3 group C member 1): ExTRI2 (2 up, 0 down); PMID 23650397
- NRF1 (nuclear respiratory factor 1): ExTRI2; PMID 31641423
- NRP1 (neuropilin 1): ExTRI2; PMID 20568246
- OGA (O-GlcNAcase): ExTRI2; PMID 23015548
- ORAI1 (ORAI calcium release-activated calcium modulator 1): ExTRI2 (28 up, 1 down); PMID 28203685, 21385992, 29807219, 22031864, 33409552, 22682960, 22110130, 23846758 and 12 more
- PCK1 (phosphoenolpyruvate carboxykinase 1): ExTRI2; PMID 6551854
- PIKFYVE (phosphoinositide kinase, FYVE-type zinc finger containing): ExTRI2 (2 up, 0 down); PMID 19910676, 19232516, 23735862, 20041238
- PKP3 (plakophilin 3): ExTRI2; PMID 30322876
- PROS1 (protein S): ExTRI2; PMID 31498847
- PTK2 (protein tyrosine kinase 2): ExTRI2; PMID 25427201
- RAB27B (RAB27B, member RAS oncogene family): ExTRI2 (3 up, 0 down); PMID 25944668
- RANBP1 (RAN binding protein 1): ExTRI2 (3 up, 1 down); PMID 28358001, 23108393, 31163384, 29340013, 37441077
- RETNLB (resistin like beta): ExTRI2; PMID 34162726
- RNF123 (ring finger protein 123): ExTRI2; PMID 23506284, 23933686, 20530112
- RUNX2 (RUNX family transcription factor 2): ExTRI2; PMID 35339998
- SCN5A (sodium voltage-gated channel alpha subunit 5): ExTRI2 (7 up, 2 down); PMID 12650886, 31225494, 20530112, 12649601, 23933686, 28336914, 24417516, 23012321 and 3 more
- SCN9A (sodium voltage-gated channel alpha subunit 9): ExTRI2 (2 up, 0 down); PMID 33063281
- SCNN1A (sodium channel epithelial 1 subunit alpha): ExTRI2 (44 up, 4 down); PMID 27009335, 31280647, 28861610, 16897044, 18615584, 20530112, 26771338, 19619128 and 27 more
- SCNN1G (sodium channel epithelial 1 subunit gamma): ExTRI2 (13 up, 2 down); PMID 10051674, 27592201, 35271545, 10760055, 12642512, 21220922, 14630642, 11249859 and 10 more
- SLC12A1 (solute carrier family 12 member 1): ExTRI2 (4 up, 0 down); PMID 20530112, 21170869, 28787716, 27517916, 31225494
- SLC12A2 (solute carrier family 12 member 2): ExTRI2; PMID 32645929
- SLC12A3 (solute carrier family 12 member 3): ExTRI2 (11 up, 2 down); PMID 19570885, 22691875, 19764891, 20530112, 19690383, 21852580, 23933686, 21170869 and 12 more
- SLC13A2 (solute carrier family 13 member 2): ExTRI2; PMID 15586017
- SLC15A1 (solute carrier family 15 member 1): ExTRI2; PMID 20511717
- SLC15A2 (solute carrier family 15 member 2): ExTRI2 (3 up, 0 down); PMID 19672619, 20511717, 20530112
- SLC1A1 (solute carrier family 1 member 1): ExTRI2 (2 up, 0 down); PMID 19764891, 20933037, 19418632
- SLC1A5 (solute carrier family 1 member 5): ExTRI2; PMID 20530112
- SLC1A6 (solute carrier family 1 member 6): ExTRI2; PMID 20110679
- SLC1A7 (solute carrier family 1 member 7): ExTRI2; PMID 15737648
- SLC22A11 (solute carrier family 22 member 11): ExTRI2; PMID 30453017
- SLC22A8 (solute carrier family 22 member 8): ExTRI2 (4 up, 0 down); PMID 28608480, 29422382
- SLC24A1 (solute carrier family 24 member 1): ExTRI2; PMID 28813704
- SLC24A2 (solute carrier family 24 member 2): ExTRI2; PMID 28813704
- SLC24A5 (solute carrier family 24 member 5): ExTRI2; PMID 28813704
- SLC26A4 (solute carrier family 26 member 4): ExTRI2 (4 up, 0 down); PMID 24429827
- SLC2A1 (solute carrier family 2 member 1): ExTRI2 (2 up, 0 down); PMID 33730592, 16443776
- SLC34A2 (solute carrier family 34 member 2): ExTRI2 (2 up, 0 down); PMID 20530112, 15044175
- SLC38A3 (solute carrier family 38 member 3): ExTRI2; PMID 20530112
- SLC3A2 (solute carrier family 3 member 2): ExTRI2; PMID 20530112
- SLC5A1 (solute carrier family 5 member 1): ExTRI2 (24 up, 0 down); PMID 21735060, 17570343, 19764891, 15586017, 16410368, 23933686, 20530112, 27287220 and 12 more
- SLC6A8 (solute carrier family 6 member 8): ExTRI2; PMID 17982255, 20110679
- SLC8A1 (solute carrier family 8 member A1): ExTRI2 (2 up, 0 down); PMID 28813704
- SLC9A1 (solute carrier family 9 member A1): ExTRI2 (15 up, 0 down); PMID 35339998, 25270604, 23933686, 23860121, 24417516, 33406028, 27517916, 23506284
- SLC9A3 (solute carrier family 9 member A3): ExTRI2 (27 up, 0 down); PMID 12649600, 18238849, 18997160, 19764891, 18801914, 20530112, 23933686, 26491696 and 14 more
- SLC9C1 (solute carrier family 9 member C1): ExTRI2 (3 up, 0 down); PMID 24607544, 32092921
- SOD2 (superoxide dismutase 2): ExTRI2 (3 up, 1 down); PMID 33201408, 37343898, 31177508
- SOX10 (SRY-box transcription factor 10): ExTRI2; PMID 35367829
- SPP1 (secreted phosphoprotein 1): ExTRI2; PMID 23860121
- STAT3 (signal transducer and activator of transcription 3): ExTRI2 (5 up, 0 down); PMID 34162726, 35202674, 36519740
- STC1 (stanniocalcin 1): ExTRI2; PMID 32162740
- STIM1 (stromal interaction molecule 1): ExTRI2 (12 up, 3 down); PMID 21385992, 22110130, 31225494, 22682960, 33409552, 23933686, 24417516, 33804889 and 4 more
- TBXAS1 (thromboxane A synthase 1): ExTRI2; PMID 35438526
- TFAM (transcription factor A, mitochondrial): ExTRI2; PMID 31641423
- TOMM20 (translocase of outer mitochondrial membrane 20): ExTRI2 (4 up, 0 down); PMID 33201408, 31177508
- TOMM70 (translocase of outer mitochondrial membrane 70): ExTRI2 (2 up, 0 down); PMID 33201408
- TRAF3 (TNF receptor associated factor 3): ExTRI2; PMID 35588785
- TRPM7 (transient receptor potential cation channel subfamily M member 7): ExTRI2 (2 up, 0 down); PMID 27466368
- TRPV4 (transient receptor potential cation channel subfamily V member 4): ExTRI2; PMID 25972993, 27861175, 22101010
- TRPV5 (transient receptor potential cation channel subfamily V member 5): ExTRI2 (10 up, 0 down); PMID 15586017, 31225494, 19764891, 21170869, 16685564, 15665527, 24434184
- TRPV6 (transient receptor potential cation channel subfamily V member 6): ExTRI2; PMID 31225494, 20041238
- XIAP (X-linked inhibitor of apoptosis): ExTRI2; PMID 28529452
- YAP1 (Yes1 associated transcriptional regulator): ExTRI2; PMID 28634071

Repressed targets (76):
- GRIN1 (glutamate ionotropic receptor NMDA type subunit 1): ExTRI2; PMID 31220544
- ATG12 (autophagy related 12): ExTRI2; PMID 29849891
- SLC5A8 (solute carrier family 5 member 8): ExTRI2 (0 up, 3 down); PMID 27488665
- MDM2 (MDM2 proto-oncogene): ExTRI2; PMID 26462020, 28393453
- GSK3B (glycogen synthase kinase 3 beta): ExTRI2 (3 up, 8 down); PMID 25003317, 20511724, 18987114, 20541034, 22814108, 26527066, 20631674, 31641423 and 5 more
- GHRL (ghrelin and obestatin prepropeptide): ExTRI2 (1 up, 1 down); PMID 20515807
- ELK1 (ETS transcription factor ELK1): ExTRI2; PMID 18088355
- SLC34A1 (solute carrier family 34 member 1): ExTRI2; PMID 22647968
- IL1B (interleukin 1 beta): ExTRI2 (2 up, 2 down); PMID 33835494, 35588785, 36623704
- PDPN (podoplanin): ExTRI2; PMID 28878118
- HTT (huntingtin): ExTRI2; PMID 18992820, 14725621
- ANXA3 (annexin A3): ExTRI2; PMID 31485662
- NEDD4L (NEDD4 like E3 ubiquitin protein ligase): ExTRI2 (2 up, 9 down); PMID 27009335, 36781297, 20541034, 23506284, 21900244, 23933686, 20530112, 16099816 and 12 more
- WNK1 (WNK lysine deficient protein kinase 1): ExTRI2 (1 up, 1 down); PMID 27009335, 26241057, 21219845
- CDKN2A (cyclin dependent kinase inhibitor 2A): ExTRI2; PMID 32223380
- BDNF (brain derived neurotrophic factor): ExTRI2 (0 up, 2 down); PMID 32849818, 35367829
- PPARG (peroxisome proliferator activated receptor gamma): ExTRI2 (1 up, 1 down); PMID 34741867, 19965929, 29202451
- HES5 (hes family bHLH transcription factor 5): ExTRI2 (0 up, 2 down); PMID 17241237
- DDIT3 (DNA damage inducible transcript 3): ExTRI2; PMID 24429675
- TNF (tumor necrosis factor): ExTRI2 (1 up, 3 down); PMID 37322625, 34162726, 35588785, 36623704
- IL10 (interleukin 10): ExTRI2 (1 up, 1 down); PMID 24429675, 34162726
- CDKN1A (cyclin dependent kinase inhibitor 1A): ExTRI2 (0 up, 2 down); PMID 33676941, 26230157
- IL6 (interleukin 6): ExTRI2 (1 up, 4 down); PMID 34486261, 34162726, 36098889, 35588785, 36623704, 19748978
- FOXO1 (forkhead box O1): ExTRI2 (1 up, 4 down); PMID 34162726, 19965929, 11410590, 17640988, 37283531, 33724645, 30524295
- NCSTN (nicastrin): ExTRI2 (0 up, 2 down); PMID 22590650
- SNAI1 (snail family transcriptional repressor 1): ExTRI2 (2 up, 2 down); PMID 29609629, 20631674, 18987114
- MBP (myelin basic protein): ExTRI2; PMID 35367829
- IL12B (interleukin 12B): ExTRI2; PMID 34162726
- VEGFA (vascular endothelial growth factor A): ExTRI2 (0 up, 2 down); PMID 32849818, 31203134, 24265802
- MLLT3 (MLLT3 super elongation complex subunit): ExTRI2; PMID 17332896
- PPARGC1A (PPARG coactivator 1 alpha): ExTRI2 (1 up, 1 down); PMID 22212557, 31641423
- FGF23 (fibroblast growth factor 23): ExTRI2 (2 up, 1 down); PMID 26773502, 26527066, 27871077
- DCTN6 (dynactin subunit 6): ExTRI2 (0 up, 2 down); PMID 29170478, 33676941, 18570873
- POMC (proopiomelanocortin): ExTRI2 (2 up, 1 down); PMID 21586695, 29321171
- CALB1 (calbindin 1): ExTRI2 (1 up, 1 down); PMID 24523925, 16685564
- ADAMTS5 (ADAM metallopeptidase with thrombospondin type 1 motif 5): ExTRI2; PMID 31330080
- CDH1 (cadherin 1): ExTRI2; PMID 20631674, 31203134
- FOXP3 (forkhead box P3): ExTRI2; PMID 32484796, 29346764
- SNCA (synuclein alpha): ExTRI2 (1 up, 9 down); PMID 37634811, 30966771, 29604467, 38003598
- P2RY12 (purinergic receptor P2Y12): ExTRI2 (1 up, 1 down); PMID 35241769
- LIF (LIF interleukin 6 family cytokine): ExTRI2; PMID 35287185
- NOS2 (nitric oxide synthase 2): ExTRI2 (0 up, 2 down); PMID 34162726, 15843443, 21691090
- NPHS1 (NPHS1 adhesion molecule, nephrin): ExTRI2; PMID 18987114, 21695412
- FOXO3 (forkhead box O3): ExTRI2 (5 up, 11 down); PMID 37343898, 19548318, 12488318, 16125969, 27107699, 28787716, 26880799, 23363009 and 13 more
- GSK3A (glycogen synthase kinase 3 alpha): ExTRI2; PMID 23817039, 22814108
- NOTCH1 (notch receptor 1): ExTRI2 (0 up, 2 down); PMID 21147854
- SGK3 (serum/glucocorticoid regulated kinase family member 3): ExTRI2; PMID 29260627
- BNIP3 (BCL2 interacting protein 3): ExTRI2 (0 up, 2 down); PMID 37346292
- GPRC5A (G protein-coupled receptor class C group 5 member A): ExTRI2; PMID 32339486
- FBXW7 (F-box and WD repeat domain containing 7): ExTRI2; PMID 21147854
- PAWR (pro-apoptotic WT1 regulator): ExTRI2; PMID 35241769
- VCL (vinculin): ExTRI2; PMID 22309306
- IRS1 (insulin receptor substrate 1): ExTRI2; PMID 33724645
- STIM2 (stromal interaction molecule 2): ExTRI2; PMID 24523925
- BCL2L11 (BCL2 like 11): ExTRI2 (1 up, 3 down); PMID 19548318, 32139897
- PRL (prolactin): ExTRI2 (0 up, 2 down); PMID 17640988
- NUP62 (nucleoporin 62): ExTRI2; PMID 36453461
- CD86 (CD86 molecule): ExTRI2 (0 up, 2 down); PMID 25200670
- MAPK1 (mitogen-activated protein kinase 1): ExTRI2; PMID 32767771, 37901878
- MAP2K4 (mitogen-activated protein kinase kinase 4): ExTRI2 (0 up, 3 down); PMID 17568772
- TP53 (tumor protein p53): ExTRI2 (0 up, 6 down); PMID 28393453, 29323264, 28787716, 26034353, 32223380, 19756449, 33195190, 22509031 and 1 more
- MAPK14 (mitogen-activated protein kinase 14): ExTRI2; PMID 30716717
- WNK4 (WNK lysine deficient protein kinase 4): ExTRI2 (1 up, 2 down); PMID 20601877, 19706464, 17360471, 21219845
- EGR2 (early growth response 2): ExTRI2; PMID 35367829
- ATG5 (autophagy related 5): ExTRI2; PMID 29849891
- ESR1 (estrogen receptor 1): ExTRI2 (1 up, 1 down); PMID 30943409, 30833270, 33727343
- HOXA10 (homeobox A10): ExTRI2 (1 up, 1 down); PMID 26840046
- TCF7 (transcription factor 7): ExTRI2; PMID 24705297
- ACAN (aggrecan): ExTRI2; PMID 31330080
- KCNH2 (potassium voltage-gated channel subfamily H member 2): ExTRI2 (4 up, 2 down); PMID 23589291, 35680041, 37124559
- IL4 (interleukin 4): ExTRI2; PMID 30728070
- GAL (galanin and GMAP prepropeptide): ExTRI2; PMID 26230157
- JUN (Jun proto-oncogene, AP-1 transcription factor subunit): ExTRI2; PMID 35588785
- BAX (BCL2 associated X, apoptosis regulator): ExTRI2; PMID 26034353
- MAP1LC3A (microtubule associated protein 1 light chain 3 alpha): ExTRI2 (1 up, 1 down); PMID 29849891, 29497029
- BRAF (B-Raf proto-oncogene, serine/threonine kinase): ExTRI2 (0 up, 3 down); PMID 11410590

Targets with no sign in the literature, given a positive sign by the database's default rules (30):
- DNAH8 (dynein axonemal heavy chain 8): ExTRI2; PMID 20021289
- RICTOR (RPTOR independent companion of MTOR complex 2): ExTRI2; PMID 21204013
- FGF12 (fibroblast growth factor 12): ExTRI2; PMID 33288841
- SGK2 (serum/glucocorticoid regulated kinase 2): ExTRI2; PMID 31247448
- ULK1 (unc-51 like autophagy activating kinase 1): ExTRI2; PMID 29849891
- RANGAP1 (Ran GTPase activating protein 1): ExTRI2; PMID 28358001
- PDCD1 (programmed cell death 1): ExTRI2; PMID 36787938
- TLX2 (T cell leukemia homeobox 2): ExTRI2; PMID 28813704
- CD163 (CD163 molecule): ExTRI2; PMID 34162726
- AKT1 (AKT serine/threonine kinase 1): ExTRI2; PMID 24864229
- NDRG2 (NDRG family member 2): ExTRI2; PMID 26500492, 15461589
- ASIC5 (acid sensing ion channel subunit family member 5): ExTRI2; PMID 21430556
- PIK3CD (phosphatidylinositol-4,5-bisphosphate 3-kinase catalytic subunit delta): ExTRI2; PMID 34132431
- MRC1 (mannose receptor C-type 1): ExTRI2; PMID 34162726
- INS (insulin): ExTRI2; PMID 18985156
- CEBPA (CCAAT enhancer binding protein alpha): ExTRI2; PMID 19965929
- REN (renin): ExTRI2; PMID 22648267
- ABCA1 (ATP binding cassette subfamily A member 1): ExTRI2; PMID 33171176
- TRPV1 (transient receptor potential cation channel subfamily V member 1): ExTRI2; PMID 35148462
- PTK2B (protein tyrosine kinase 2 beta): ExTRI2; PMID 34962430
- SELL (selectin L): ExTRI2; PMID 22814108
- MAP3K3 (mitogen-activated protein kinase kinase kinase 3): ExTRI2; PMID 12761204
- IKBKB (inhibitor of nuclear factor kappa B kinase subunit beta): ExTRI2; PMID 15695387
- PDK1 (pyruvate dehydrogenase kinase 1): ExTRI2; PMID 34132431
- RAN (RAN, member RAS oncogene family): ExTRI2; PMID 28358001, 26462020
- LCP1 (lymphocyte cytosolic protein 1): ExTRI2; PMID 33618712
- OCLN (occludin): ExTRI2; PMID 37044043
- PTPA (protein phosphatase 2 phosphatase activator): ExTRI2; PMID 37343701
- MYO5C (myosin VC): ExTRI2; PMID 17609287
- LPAR2 (lysophosphatidic acid receptor 2): ExTRI2; PMID 35799024
